TIMP4 (TIMP metallopeptidase inhibitor 4)
Signalling relations curated in SPIKE. Organism: Homo sapiens.

Interacts with: MMP2 (IP) [PMID 16189514]